Organism: Helicobacter pylori (strain J99 / ATCC 700824) (Campylobacter pylori J99)

Sub-pathway: acetyl-CoA from acetate
Step 1 of 2: Acetate kinase, gene ackA (jhp_0840), UniProt Q9ZKU5, EC 2.7.2.1
  acetate + ATP = acetyl phosphate + ADP [RHEA:11352]
  Cofactors: Mg(2+), Mn(2+)
  Location: Cytoplasm
  Function: Catalyzes the formation of acetyl phosphate from acetate and ATP. Can also catalyze the reverse reaction.
  Evidence for the pathway: by sequence model
Step 2 of 2: Phosphate acetyltransferase, gene pta (jhp_0841), UniProt Q9ZKU4, EC 2.3.1.8
  acetyl-CoA + phosphate = acetyl phosphate + CoA [RHEA:19521]
  Location: Cytoplasm

Pathway: acetyl-CoA biosynthesis (metabolic intermediate biosynthesis) in Helicobacter pylori (strain J99 / ATCC 700824) (Campylobacter pylori J99).
